manganese chloride (part 15 of 21)
Homo sapiens, Comparative Toxicogenomics Database, MeSH C025340

- [[sodium arsenite results in increased abundance of Arsenic] co-treated with [manganese chloride results in increased abundance of Manganese]] results in decreased expression of RCAN3 mRNA (PMID 39836092)
- [manganese chloride results in increased abundance of Manganese] which results in increased expression of RCBTB1 mRNA (PMID 39836092)
- [[sodium arsenite results in increased abundance of Arsenic] co-treated with [manganese chloride results in increased abundance of Manganese]] results in decreased expression of RCC2 mRNA (PMID 39836092)
- [[sodium arsenite results in increased abundance of Arsenic] co-treated with [manganese chloride results in increased abundance of Manganese]] results in increased expression of RCL1 mRNA (PMID 39836092)
- [manganese chloride results in increased abundance of Manganese] which results in increased expression of RCOR3 mRNA (PMID 39836092)
- [manganese chloride results in increased abundance of Manganese] which results in decreased expression of RDH13 mRNA (PMID 39836092)
- [[sodium arsenite results in increased abundance of Arsenic] co-treated with [manganese chloride results in increased abundance of Manganese]] results in decreased expression of REEP1 mRNA (PMID 39836092)
- [[sodium arsenite results in increased abundance of Arsenic] co-treated with [manganese chloride results in increased abundance of Manganese]] results in decreased expression of REEP2 mRNA (PMID 39836092)
- Acetylcysteine affects the reaction [[manganese chloride results in increased abundance of Manganese] which affects the localization of RELA protein] (PMID 34310962)
- alpha-Tocopherol affects the reaction [[manganese chloride results in increased abundance of Manganese] which affects the localization of RELA protein] (PMID 34310962)
- IkK-16 compound affects the reaction [[manganese chloride results in increased abundance of Manganese] which affects the localization of RELA protein] (PMID 34310962)
- [manganese chloride results in increased abundance of Manganese] which affects the localization of RELA protein (PMID 34310962)
- [manganese chloride results in increased abundance of Manganese] which results in decreased expression of REV3L mRNA (PMID 39836092)
- [[sodium arsenite results in increased abundance of Arsenic] co-treated with [manganese chloride results in increased abundance of Manganese]] results in decreased expression of REV3L mRNA (PMID 39836092)
- [[sodium arsenite results in increased abundance of Arsenic] co-treated with [manganese chloride results in increased abundance of Manganese]] results in increased expression of REXO4 mRNA (PMID 39836092)
- [[sodium arsenite results in increased abundance of Arsenic] co-treated with [manganese chloride results in increased abundance of Manganese]] results in increased expression of RFC3 mRNA (PMID 39836092)
- [[sodium arsenite results in increased abundance of Arsenic] co-treated with [manganese chloride results in increased abundance of Manganese]] results in increased expression of RFFL mRNA (PMID 39836092)
- [[sodium arsenite results in increased abundance of Arsenic] co-treated with [manganese chloride results in increased abundance of Manganese]] results in decreased expression of RFNG mRNA (PMID 39836092)
- [manganese chloride results in increased abundance of Manganese] which results in decreased expression of RFX7 mRNA (PMID 39836092)
- [[sodium arsenite results in increased abundance of Arsenic] co-treated with [manganese chloride results in increased abundance of Manganese]] results in decreased expression of RFX7 mRNA (PMID 39836092)
- [[sodium arsenite results in increased abundance of Arsenic] co-treated with [manganese chloride results in increased abundance of Manganese]] results in decreased expression of RFXAP mRNA (PMID 39836092)
- [[sodium arsenite results in increased abundance of Arsenic] co-treated with [manganese chloride results in increased abundance of Manganese]] results in decreased expression of RGL1 mRNA (PMID 39836092)
- [manganese chloride results in increased abundance of Manganese] which results in increased expression of RGMB mRNA (PMID 39836092)
- [[sodium arsenite results in increased abundance of Arsenic] co-treated with [manganese chloride results in increased abundance of Manganese]] results in increased expression of RGMB mRNA (PMID 39836092)
- [[sodium arsenite results in increased abundance of Arsenic] co-treated with [manganese chloride results in increased abundance of Manganese]] results in increased expression of RGPD3 mRNA (PMID 39836092)
- [[sodium arsenite results in increased abundance of Arsenic] co-treated with [manganese chloride results in increased abundance of Manganese]] results in decreased expression of RGS12 mRNA (PMID 39836092)
- [manganese chloride results in increased abundance of Manganese] which results in decreased expression of RGS2 mRNA (PMID 39836092)
- [manganese chloride results in increased abundance of Manganese] which results in increased expression of RHBDF2 mRNA (PMID 39836092)
- [[sodium arsenite results in increased abundance of Arsenic] co-treated with [manganese chloride results in increased abundance of Manganese]] results in decreased expression of RHOU mRNA (PMID 39836092)
- [manganese chloride results in increased abundance of Manganese] which results in decreased expression of RIC1 mRNA (PMID 39836092)
- [[sodium arsenite results in increased abundance of Arsenic] co-treated with [manganese chloride results in increased abundance of Manganese]] results in decreased expression of RIC1 mRNA (PMID 39836092)
- [[sodium arsenite results in increased abundance of Arsenic] co-treated with [manganese chloride results in increased abundance of Manganese]] results in decreased expression of RIC8B mRNA (PMID 39836092)
- [[sodium arsenite results in increased abundance of Arsenic] co-treated with [manganese chloride results in increased abundance of Manganese]] results in decreased expression of RIMKLB mRNA (PMID 39836092)
- [manganese chloride results in increased abundance of Manganese] which results in decreased expression of RIMS4 mRNA (PMID 39836092)
- [[sodium arsenite results in increased abundance of Arsenic] co-treated with [manganese chloride results in increased abundance of Manganese]] results in decreased expression of RIMS4 mRNA (PMID 39836092)
- [[sodium arsenite results in increased abundance of Arsenic] co-treated with [manganese chloride results in increased abundance of Manganese]] results in decreased expression of RIN2 mRNA (PMID 39836092)
- [[sodium arsenite results in increased abundance of Arsenic] co-treated with [manganese chloride results in increased abundance of Manganese]] results in increased expression of RING1 mRNA (PMID 39836092)
- [manganese chloride results in increased abundance of Manganese] which results in increased expression of RINT1 mRNA (PMID 39836092)
- [[sodium arsenite results in increased abundance of Arsenic] co-treated with [manganese chloride results in increased abundance of Manganese]] results in increased expression of RINT1 mRNA (PMID 39836092)
- [manganese chloride results in increased abundance of Manganese] which results in increased expression of RIOK1 mRNA (PMID 39836092)
- [[sodium arsenite results in increased abundance of Arsenic] co-treated with [manganese chloride results in increased abundance of Manganese]] results in increased expression of RIOK1 mRNA (PMID 39836092)
- [[sodium arsenite results in increased abundance of Arsenic] co-treated with [manganese chloride results in increased abundance of Manganese]] results in increased expression of RIOK2 mRNA (PMID 39836092)
- [[sodium arsenite results in increased abundance of Arsenic] co-treated with [manganese chloride results in increased abundance of Manganese]] results in increased expression of RIOX2 mRNA (PMID 39836092)
- [manganese chloride results in increased abundance of Manganese] which results in increased expression of RLF mRNA (PMID 39836092)
- [[sodium arsenite results in increased abundance of Arsenic] co-treated with [manganese chloride results in increased abundance of Manganese]] results in increased expression of RLIG1 mRNA (PMID 39836092)
- [[sodium arsenite results in increased abundance of Arsenic] co-treated with [manganese chloride results in increased abundance of Manganese]] results in increased expression of RMDN3 mRNA (PMID 39836092)
- [manganese chloride results in increased abundance of Manganese] which results in decreased expression of RMND5B mRNA (PMID 39836092)
- [[sodium arsenite results in increased abundance of Arsenic] co-treated with [manganese chloride results in increased abundance of Manganese]] results in decreased expression of RMND5B mRNA (PMID 39836092)
- [manganese chloride results in increased abundance of Manganese] which results in decreased expression of RNASEH2A mRNA (PMID 39836092)
- [[sodium arsenite results in increased abundance of Arsenic] co-treated with [manganese chloride results in increased abundance of Manganese]] results in decreased expression of RNASEH2A mRNA (PMID 39836092)
- [manganese chloride results in increased abundance of Manganese] which results in decreased expression of RNF123 mRNA (PMID 39836092)
- [[sodium arsenite results in increased abundance of Arsenic] co-treated with [manganese chloride results in increased abundance of Manganese]] results in decreased expression of RNF141 mRNA (PMID 39836092)
- [[sodium arsenite results in increased abundance of Arsenic] co-treated with [manganese chloride results in increased abundance of Manganese]] results in decreased expression of RNF144B mRNA (PMID 39836092)
- [manganese chloride results in increased abundance of Manganese] which results in decreased expression of RNF145 mRNA (PMID 39836092)
- [[sodium arsenite results in increased abundance of Arsenic] co-treated with [manganese chloride results in increased abundance of Manganese]] results in decreased expression of RNF145 mRNA (PMID 39836092)
- [[sodium arsenite results in increased abundance of Arsenic] co-treated with [manganese chloride results in increased abundance of Manganese]] results in decreased expression of RNF150 mRNA (PMID 39836092)
- [[sodium arsenite results in increased abundance of Arsenic] co-treated with [manganese chloride results in increased abundance of Manganese]] results in decreased expression of RNF157 mRNA (PMID 39836092)
- [[sodium arsenite results in increased abundance of Arsenic] co-treated with [manganese chloride results in increased abundance of Manganese]] results in decreased expression of RNF168 mRNA (PMID 39836092)
- [[sodium arsenite results in increased abundance of Arsenic] co-treated with [manganese chloride results in increased abundance of Manganese]] results in increased expression of RNF181 mRNA (PMID 39836092)
- [[sodium arsenite results in increased abundance of Arsenic] co-treated with [manganese chloride results in increased abundance of Manganese]] results in decreased expression of RNF182 mRNA (PMID 39836092)
- [[sodium arsenite results in increased abundance of Arsenic] co-treated with [manganese chloride results in increased abundance of Manganese]] results in decreased expression of RNF19B mRNA (PMID 39836092)
- [manganese chloride results in increased abundance of Manganese] which results in decreased expression of RNF207 mRNA (PMID 39836092)
- [[sodium arsenite results in increased abundance of Arsenic] co-treated with [manganese chloride results in increased abundance of Manganese]] results in decreased expression of RNF207 mRNA (PMID 39836092)
- [[sodium arsenite results in increased abundance of Arsenic] co-treated with [manganese chloride results in increased abundance of Manganese]] results in decreased expression of RNF214 mRNA (PMID 39836092)
- [[sodium arsenite results in increased abundance of Arsenic] co-treated with [manganese chloride results in increased abundance of Manganese]] results in increased expression of RNF6 mRNA (PMID 39836092)
- [manganese chloride results in increased abundance of Manganese] which results in increased expression of RNF8 mRNA (PMID 39836092)
- [manganese chloride results in increased abundance of Manganese] which results in increased expression of RNFT1 mRNA (PMID 39836092)
- [manganese chloride results in increased abundance of Manganese] which results in increased expression of RNGTT mRNA (PMID 39836092)
- [manganese chloride results in increased abundance of Manganese] which results in increased expression of RNH1 mRNA (PMID 39836092)
- [manganese chloride results in increased abundance of Manganese] which results in decreased expression of ROBO1 mRNA (PMID 39836092)
- [[sodium arsenite results in increased abundance of Arsenic] co-treated with [manganese chloride results in increased abundance of Manganese]] results in decreased expression of ROBO1 mRNA (PMID 39836092)
- [manganese chloride results in increased abundance of Manganese] which results in decreased expression of RPAIN mRNA (PMID 39836092)
- [manganese chloride results in increased abundance of Manganese] which results in increased expression of RPAP3 mRNA (PMID 39836092)
- [manganese chloride results in increased abundance of Manganese] which results in increased expression of RPE mRNA (PMID 39836092)
- [[sodium arsenite results in increased abundance of Arsenic] co-treated with [manganese chloride results in increased abundance of Manganese]] results in increased expression of RPF2 mRNA (PMID 39836092)
- [[sodium arsenite results in increased abundance of Arsenic] co-treated with [manganese chloride results in increased abundance of Manganese]] results in increased expression of RPL18A mRNA (PMID 39836092)
- [[sodium arsenite results in increased abundance of Arsenic] co-treated with [manganese chloride results in increased abundance of Manganese]] results in increased expression of RPL27 mRNA (PMID 39836092)
- [manganese chloride results in increased abundance of Manganese] which results in decreased expression of RPL5 mRNA (PMID 39836092)
- [[sodium arsenite results in increased abundance of Arsenic] co-treated with [manganese chloride results in increased abundance of Manganese]] results in decreased expression of RPL5 mRNA (PMID 39836092)
- [[sodium arsenite results in increased abundance of Arsenic] co-treated with [manganese chloride results in increased abundance of Manganese]] results in increased expression of RPL7 mRNA (PMID 39836092)
- [manganese chloride results in increased abundance of Manganese] which results in increased expression of RPL7A mRNA (PMID 39836092)
- [[sodium arsenite results in increased abundance of Arsenic] co-treated with [manganese chloride results in increased abundance of Manganese]] results in increased expression of RPL7A mRNA (PMID 39836092)
- [[sodium arsenite results in increased abundance of Arsenic] co-treated with [manganese chloride results in increased abundance of Manganese]] results in increased expression of RPP21 mRNA (PMID 39836092)
- [[sodium arsenite results in increased abundance of Arsenic] co-treated with [manganese chloride results in increased abundance of Manganese]] results in increased expression of RPP40 mRNA (PMID 39836092)
- [manganese chloride results in increased abundance of Manganese] which results in decreased expression of RPRD2 mRNA (PMID 39836092)
- [[sodium arsenite results in increased abundance of Arsenic] co-treated with [manganese chloride results in increased abundance of Manganese]] results in decreased expression of RPRD2 mRNA (PMID 39836092)
- [[sodium arsenite results in increased abundance of Arsenic] co-treated with [manganese chloride results in increased abundance of Manganese]] results in increased expression of RPS26 mRNA (PMID 39836092)
- [[sodium arsenite results in increased abundance of Arsenic] co-treated with [manganese chloride results in increased abundance of Manganese]] results in increased expression of RPS27A mRNA (PMID 39836092)
- [manganese chloride results in increased abundance of Manganese] which results in increased expression of RPS3A mRNA (PMID 39836092)
- [[sodium arsenite results in increased abundance of Arsenic] co-treated with [manganese chloride results in increased abundance of Manganese]] results in decreased expression of RPS6KA1 mRNA (PMID 39836092)
- corynoxine B promotes the reaction [manganese chloride results in decreased phosphorylation of RPS6KB1 protein] (PMID 30578841)
- [[sodium arsenite results in increased abundance of Arsenic] co-treated with [manganese chloride results in increased abundance of Manganese]] results in decreased expression of RPS6KC1 mRNA (PMID 39836092)
- [manganese chloride results in increased abundance of Manganese] which results in decreased expression of RPTOR mRNA (PMID 39836092)
- [[sodium arsenite results in increased abundance of Arsenic] co-treated with [manganese chloride results in increased abundance of Manganese]] results in increased expression of RREB1 mRNA (PMID 39836092)
- [[sodium arsenite results in increased abundance of Arsenic] co-treated with [manganese chloride results in increased abundance of Manganese]] results in increased expression of RRN3 mRNA (PMID 39836092)
- [[sodium arsenite results in increased abundance of Arsenic] co-treated with [manganese chloride results in increased abundance of Manganese]] results in increased expression of RRP1 mRNA (PMID 39836092)
- [[sodium arsenite results in increased abundance of Arsenic] co-treated with [manganese chloride results in increased abundance of Manganese]] results in increased expression of RRP9 mRNA (PMID 39836092)
- [manganese chloride results in increased abundance of Manganese] which results in increased expression of RRS1 mRNA (PMID 39836092)
- [manganese chloride results in increased abundance of Manganese] which results in increased expression of RSBN1L mRNA (PMID 39836092)
- [manganese chloride results in increased abundance of Manganese] which results in increased expression of RSL1D1 mRNA (PMID 39836092)
- [[sodium arsenite results in increased abundance of Arsenic] co-treated with [manganese chloride results in increased abundance of Manganese]] results in increased expression of RSL1D1 mRNA (PMID 39836092)
- [[sodium arsenite results in increased abundance of Arsenic] co-treated with [manganese chloride results in increased abundance of Manganese]] results in decreased expression of RSPO1 mRNA (PMID 39836092)
- [manganese chloride results in increased abundance of Manganese] which results in increased expression of RSPRY1 mRNA (PMID 39836092)
- [manganese chloride results in increased abundance of Manganese] which results in decreased expression of RTKN2 mRNA (PMID 39836092)
- [[sodium arsenite results in increased abundance of Arsenic] co-treated with [manganese chloride results in increased abundance of Manganese]] results in decreased expression of RTKN2 mRNA (PMID 39836092)
- [[sodium arsenite results in increased abundance of Arsenic] co-treated with [manganese chloride results in increased abundance of Manganese]] results in increased expression of RTL8A mRNA (PMID 39836092)
- [manganese chloride results in increased abundance of Manganese] which results in increased expression of RTL8C mRNA (PMID 39836092)
- [manganese chloride results in increased abundance of Manganese] which results in decreased expression of RTN4 mRNA (PMID 39836092)
- [[sodium arsenite results in increased abundance of Arsenic] co-treated with [manganese chloride results in increased abundance of Manganese]] results in decreased expression of RTN4R mRNA (PMID 39836092)
- [manganese chloride results in increased abundance of Manganese] which results in increased expression of RUFY2 mRNA (PMID 39836092)
- [[sodium arsenite results in increased abundance of Arsenic] co-treated with [manganese chloride results in increased abundance of Manganese]] results in decreased expression of RUNX2 mRNA (PMID 39836092)
- [manganese chloride results in increased abundance of Manganese] which results in decreased expression of RXRB mRNA (PMID 39836092)
- [manganese chloride results in increased abundance of Manganese] which results in increased expression of RXYLT1 mRNA (PMID 39836092)
- [[sodium arsenite results in increased abundance of Arsenic] co-treated with [manganese chloride results in increased abundance of Manganese]] results in increased expression of RXYLT1 mRNA (PMID 39836092)
- [[sodium arsenite results in increased abundance of Arsenic] co-treated with [manganese chloride results in increased abundance of Manganese]] results in decreased expression of S100A10 mRNA (PMID 39836092)
- [manganese chloride results in increased abundance of Manganese] which results in decreased expression of S100A16 mRNA (PMID 39836092)
- [[sodium arsenite results in increased abundance of Arsenic] co-treated with [manganese chloride results in increased abundance of Manganese]] results in decreased expression of S100A16 mRNA (PMID 39836092)
- [manganese chloride results in increased abundance of Manganese] which results in increased expression of S1PR1 mRNA (PMID 39836092)
- [[sodium arsenite results in increased abundance of Arsenic] co-treated with [manganese chloride results in increased abundance of Manganese]] results in increased expression of S1PR1 mRNA (PMID 39836092)
- [manganese chloride results in increased abundance of Manganese] which results in decreased expression of SACS mRNA (PMID 39836092)
- [manganese chloride results in increased abundance of Manganese] which results in increased expression of SAMD11 mRNA (PMID 39836092)
- [[sodium arsenite results in increased abundance of Arsenic] co-treated with [manganese chloride results in increased abundance of Manganese]] results in increased expression of SAMD11 mRNA (PMID 39836092)
- [[sodium arsenite results in increased abundance of Arsenic] co-treated with [manganese chloride results in increased abundance of Manganese]] results in decreased expression of SAMD12 mRNA (PMID 39836092)
- [manganese chloride results in increased abundance of Manganese] which results in increased expression of SAMD5 mRNA (PMID 39836092)
- [[sodium arsenite results in increased abundance of Arsenic] co-treated with [manganese chloride results in increased abundance of Manganese]] results in increased expression of SAMM50 mRNA (PMID 39836092)
- [[sodium arsenite results in increased abundance of Arsenic] co-treated with [manganese chloride results in increased abundance of Manganese]] results in decreased expression of SANBR mRNA (PMID 39836092)
- [manganese chloride results in increased abundance of Manganese] which results in increased expression of SAP30 mRNA (PMID 39836092)
- [[sodium arsenite results in increased abundance of Arsenic] co-treated with [manganese chloride results in increased abundance of Manganese]] results in increased expression of SART1 mRNA (PMID 39836092)
- [[sodium arsenite results in increased abundance of Arsenic] co-treated with [manganese chloride results in increased abundance of Manganese]] results in increased expression of SASH1 mRNA (PMID 39836092)
- [manganese chloride results in increased abundance of Manganese] which results in increased expression of SAT1 mRNA (PMID 39836092)
- [[sodium arsenite results in increased abundance of Arsenic] co-treated with [manganese chloride results in increased abundance of Manganese]] results in increased expression of SAT1 mRNA (PMID 39836092)
- [[sodium arsenite results in increased abundance of Arsenic] co-treated with [manganese chloride results in increased abundance of Manganese]] results in increased expression of SBDS mRNA (PMID 39836092)
- [manganese chloride results in increased abundance of Manganese] which results in increased expression of SBF1 mRNA (PMID 39836092)
- [manganese chloride results in increased abundance of Manganese] which results in decreased expression of SBF2 mRNA (PMID 39836092)
- [[sodium arsenite results in increased abundance of Arsenic] co-treated with [manganese chloride results in increased abundance of Manganese]] results in decreased expression of SC5D mRNA (PMID 39836092)
- [manganese chloride results in increased abundance of Manganese] which results in increased expression of SCAF11 mRNA (PMID 39836092)
- [[sodium arsenite results in increased abundance of Arsenic] co-treated with [manganese chloride results in increased abundance of Manganese]] results in increased expression of SCAF11 mRNA (PMID 39836092)
- [[sodium arsenite results in increased abundance of Arsenic] co-treated with [manganese chloride results in increased abundance of Manganese]] results in increased expression of SCARF2 mRNA (PMID 39836092)
- [[sodium arsenite results in increased abundance of Arsenic] co-treated with [manganese chloride results in increased abundance of Manganese]] results in decreased expression of SCCPDH mRNA (PMID 39836092)
- [[sodium arsenite results in increased abundance of Arsenic] co-treated with [manganese chloride results in increased abundance of Manganese]] results in decreased expression of SCN9A mRNA (PMID 39836092)
- [manganese chloride results in increased abundance of Manganese] which results in increased expression of SCOC mRNA (PMID 39836092)
- [[sodium arsenite results in increased abundance of Arsenic] co-treated with [manganese chloride results in increased abundance of Manganese]] results in increased expression of SCOC mRNA (PMID 39836092)
- [[sodium arsenite results in increased abundance of Arsenic] co-treated with [manganese chloride results in increased abundance of Manganese]] results in decreased expression of SCRN2 mRNA (PMID 39836092)
- [manganese chloride results in increased abundance of Manganese] which results in decreased expression of SCRN3 mRNA (PMID 39836092)
- [[sodium arsenite results in increased abundance of Arsenic] co-treated with [manganese chloride results in increased abundance of Manganese]] results in increased expression of SCYL2 mRNA (PMID 39836092)
- [[sodium arsenite results in increased abundance of Arsenic] co-treated with [manganese chloride results in increased abundance of Manganese]] results in decreased expression of SDC2 mRNA (PMID 39836092)
- [manganese chloride results in increased abundance of Manganese] which results in increased expression of SDC4 mRNA (PMID 39836092)
- [manganese chloride results in increased abundance of Manganese] which results in increased expression of SDF2L1 mRNA (PMID 39836092)
- [[sodium arsenite results in increased abundance of Arsenic] co-treated with [manganese chloride results in increased abundance of Manganese]] results in increased expression of SEC22B mRNA (PMID 39836092)
- [[sodium arsenite results in increased abundance of Arsenic] co-treated with [manganese chloride results in increased abundance of Manganese]] results in increased expression of SEC23IP mRNA (PMID 39836092)
- [[sodium arsenite results in increased abundance of Arsenic] co-treated with [manganese chloride results in increased abundance of Manganese]] results in increased expression of SEC24A mRNA (PMID 39836092)
- [manganese chloride results in increased abundance of Manganese] which results in decreased expression of SEC61B mRNA (PMID 39836092)
- [[sodium arsenite results in increased abundance of Arsenic] co-treated with [manganese chloride results in increased abundance of Manganese]] results in increased expression of SEC62 mRNA (PMID 39836092)
- [[sodium arsenite results in increased abundance of Arsenic] co-treated with [manganese chloride results in increased abundance of Manganese]] results in increased expression of SEL1L3 mRNA (PMID 39836092)
- [manganese chloride results in increased abundance of Manganese] which results in increased expression of SELENOI mRNA (PMID 39836092)
- [[sodium arsenite results in increased abundance of Arsenic] co-treated with [manganese chloride results in increased abundance of Manganese]] results in increased expression of SELENOI mRNA (PMID 39836092)
- [manganese chloride results in increased abundance of Manganese] which results in increased expression of SELENOK mRNA (PMID 39836092)
- [[sodium arsenite results in increased abundance of Arsenic] co-treated with [manganese chloride results in increased abundance of Manganese]] results in increased expression of SELENOK mRNA (PMID 39836092)
- [[sodium arsenite results in increased abundance of Arsenic] co-treated with [manganese chloride results in increased abundance of Manganese]] results in decreased expression of SELENON mRNA (PMID 39836092)
- [[sodium arsenite results in increased abundance of Arsenic] co-treated with [manganese chloride results in increased abundance of Manganese]] results in increased expression of SELENOS mRNA (PMID 39836092)
- [[sodium arsenite results in increased abundance of Arsenic] co-treated with [manganese chloride results in increased abundance of Manganese]] results in decreased expression of SELENOW mRNA (PMID 39836092)
- [[sodium arsenite results in increased abundance of Arsenic] co-treated with [manganese chloride results in increased abundance of Manganese]] results in decreased expression of SEMA3C mRNA (PMID 39836092)
- [[sodium arsenite results in increased abundance of Arsenic] co-treated with [manganese chloride results in increased abundance of Manganese]] results in decreased expression of SEMA3D mRNA (PMID 39836092)
- [[sodium arsenite results in increased abundance of Arsenic] co-treated with [manganese chloride results in increased abundance of Manganese]] results in increased expression of SEMA4C mRNA (PMID 39836092)
- [manganese chloride results in increased abundance of Manganese] which results in decreased expression of SEMA5A mRNA (PMID 39836092)
- [[sodium arsenite results in increased abundance of Arsenic] co-treated with [manganese chloride results in increased abundance of Manganese]] results in decreased expression of SEMA5A mRNA (PMID 39836092)
